Pathway: L-arginine biosynthesis
Organism: Ruthia magnifica subsp. Calyptogena magnifica

Class: Amino-acid biosynthesis

Sub-pathway: L-arginine from L-ornithine and carbamoyl phosphate
Step 1 of 3: Ornithine carbamoyltransferase, gene argF (Rmag_0452), UniProt A1AWA3, EC 2.1.3.3
  carbamoyl phosphate + L-ornithine = L-citrulline + phosphate + H(+) [RHEA:19513]
  Location: Cytoplasm
  Function: Reversibly catalyzes the transfer of the carbamoyl group from carbamoyl phosphate (CP) to the N(epsilon) atom of ornithine (ORN) to produce L-citrulline.
  Evidence for the pathway: by sequence model
Step 2 of 3: Argininosuccinate synthase, gene argG (Rmag_0151), UniProt A1AVI7, EC 6.3.4.5
  L-citrulline + L-aspartate + ATP = 2-(N(omega)-L-arginino)succinate + AMP + diphosphate + H(+) [RHEA:10932]
  Location: Cytoplasm
  Evidence for the pathway: by sequence model
Step 3 of 3: Argininosuccinate lyase, gene argH (Rmag_0784), UniProt A1AX52, EC 4.3.2.1
  2-(N(omega)-L-arginino)succinate = fumarate + L-arginine [RHEA:24020]
  Location: Cytoplasm
  Evidence for the pathway: by sequence model

Sub-pathway: N(2)-acetyl-L-ornithine from L-glutamate
Step 2 of 4: Acetylglutamate kinase, gene argB (Rmag_0232), UniProt A1AVQ7, EC 2.7.2.8
  N-acetyl-L-glutamate + ATP = N-acetyl-L-glutamyl 5-phosphate + ADP [RHEA:14629]
  Location: Cytoplasm
  Function: Catalyzes the ATP-dependent phosphorylation of N-acetyl-L-glutamate.
  Evidence for the pathway: by sequence model
Step 3 of 4: N-acetyl-gamma-glutamyl-phosphate reductase, gene argC (Rmag_1061), UniProt A1AXV8, EC 1.2.1.38
  N-acetyl-L-glutamate 5-semialdehyde + phosphate + NADP(+) = N-acetyl-L-glutamyl 5-phosphate + NADPH + H(+) [RHEA:21588]
  Location: Cytoplasm
  Evidence for the pathway: by sequence model
